Candidate Homo sapiens genes, from OCR of the figure and alias matching: CDKL2, CDK7, CDKL1, CDK13, CDK3, CDK11B, ELL, CDK10, CDK11A, CDK4, CDK20, CDK1, ACE2, CDK15, CDK5, CDK18, CDK2, CDKL4, CDK6, CDC14A, CDK12, CDKL5, CDKL3, CDK8, MOB2, CDK14, CDK16, CDK19, CDK9, CDK17

Caption: Regulation of Cbk1 and Ace2 in mitosis integrates signals from FEAR and MEN to ensure the proper timing of septum destruction. (A) In early anaphase, Mob2/Cbk1 and Ace2 are inhibited by mitotic CDK phosphorylation. Activation of the FEAR pathway triggers activation of the RAM network, leading to phosphorylation of Cbk1 at the HM site. Upon MEN activation in late anaphase/telophase, Cdc14 is released to the cytoplasm, where it dephosphorylates and activates Cbk1 and removes inhibitory phosphates on Ace2. Active Cbk1 phosphorylates the NES of Ace2, trapping Ace2 in the nucleus, where it drives transcription of the enzymes required for septum degradation. (B) Simultaneous activation of Cbk1 and Ace2 by Cdc14 constitutes a coherent feed-forward loop to activate the transcription of cell separation enzymes. Dephosphorylation of both Cbk1 and Ace2 by Cdc14 and activation of Ace2 by Cbk1 create a regulatory organization that may delay the output of Ace2 target gene activation.
Paper: Mitotic Exit Control of the Saccharomyces cerevisiae Ndr/LATS Kinase Cbk1 Regulates Daughter Cell Separation after Cytokinesis . Jennifer Brace, et al. Mol Cell Biol. 2011 Feb;31(4):721-735. PMC3028648, F9
Pathway figure: Regulation of Cbk1 and Ace2 in mitosis integrates signals from FEAR and MEN to ensure the proper timing of septum destruction
